# MAG
Organism: Homo sapiens
Identifier: P20916
Protein name: Myelin-associated glycoprotein

Regulation collected from pathway and interaction resources:
COL9A3 (Collagen alpha-3(IX) chain) acts on MAG [CellTalkDB, Cellinker, Fantom5, HPRD, Ramilowski2015, connectomeDB2020, iTALK; PMID 32196115, 2446864]
FYN (Tyrosine-protein kinase Fyn) activates MAG [HPRD, HPRD-phos, PhosphoPoint, PhosphoSite, SIGNOR, SPIKE, iPTMnet; PMID 7525550, 16713569]
MAG (Myelin-associated glycoprotein) acts on MAG [Baccin2019, CellChatDB, Cellinker; PMID 26198319, 32196115]
CADM4 (Cell adhesion molecule 4) acts on MAG [Cellinker; PMID 31451613]
CD33 (Myeloid cell surface antigen CD33) acts on MAG [Cellinker, Wojtowicz2020; PMID 32822567]
COL2A1 (Collagen alpha-1(II) chain) acts on MAG [CellTalkDB, Cellinker, EMBRACE, Fantom5, HPRD, Ramilowski2015, connectomeDB2020, iTALK; PMID 2446864]
COL3A1 (Collagen alpha-1(III) chain) acts on MAG [CellTalkDB, Cellinker, EMBRACE, Fantom5, HPRD, Ramilowski2015, connectomeDB2020, iTALK; PMID 2446864]
COL9A1 (Collagen alpha-1(IX) chain) acts on MAG [CellTalkDB, Cellinker, Fantom5, HPRD, Ramilowski2015, connectomeDB2020, iTALK; PMID 2446864]
COL9A2 (Collagen alpha-2(IX) chain) acts on MAG [CellTalkDB, Cellinker, Fantom5, HPRD, Ramilowski2015, connectomeDB2020, iTALK; PMID 2446864]
FN1 (Fibronectin) acts on MAG [CellTalkDB, Cellinker, EMBRACE, Fantom5, HPRD, Ramilowski2015, connectomeDB2020, iTALK; PMID 11423128]
IGSF10 (Immunoglobulin superfamily member 10) acts on MAG [Cellinker, Wojtowicz2020; PMID 32822567]
IL18BP (Interleukin-18-binding protein) acts on MAG [Cellinker, Wojtowicz2020; PMID 32822567]
IL6R (Interleukin-6 receptor subunit alpha) acts on MAG [Cellinker, Wojtowicz2020; PMID 32822567]
MXRA5 (Matrix-remodeling-associated protein 5) acts on MAG [Cellinker, Wojtowicz2020; PMID 32822567]
SCN2B (Sodium channel regulatory subunit beta-2) acts on MAG [Cellinker, Wojtowicz2020; PMID 32822567]
SIGLEC15 (Sialic acid-binding Ig-like lectin 15) acts on MAG [Cellinker, Wojtowicz2020; PMID 32822567]
SIGLEC8 (Sialic acid-binding Ig-like lectin 8) acts on MAG [Cellinker, Wojtowicz2020; PMID 32822567]
SIGLEC9 (Sialic acid-binding Ig-like lectin 9) acts on MAG [Cellinker, Wojtowicz2020; PMID 32822567]
SOX10 (Transcription factor SOX-10) activates MAG [SPIKE; PMID 18634568]
SOX10 (Transcription factor SOX-10) induces transcription of MAG [ExTRI, HOCOMOCO, TFactS, TFe, DoRothEA confidence A; PMID 17325040]
Phosphorylation at Tyr620 by FYN [HPRD, KEA, SIGNOR; PMID 7525550]
Binding partners, no direction known: MBP [HPRD, SPIKE; PMID 12237860, 16713569]; PRNP [HPRD, SPIKE; PMID 15146195, 16713569]; PRNP [HPRD, SPIKE; PMID 15146195, 16713569]

Intercellular roles and location: adhesion, cell adhesion, cell surface, cell surface ligand, intracellular, matrix adhesion, plasma membrane, plasma membrane transmembrane, transmembrane, transmembrane predicted